iECO103_1326: Aromatic Acid Breakdown
Organism: Escherichia coli O103:H2 str. 12009
16 reactions and 17 genes.

reaction | equation | compartment | EC | gene rule | PMID
OPET decarboxylase | 5-Carboxy-2-oxohept-3-enedioate -> 2-Hydroxyhepta-2-4-dienedioate + CO2 | cytosol | - | hpcE | -
Phenylacetyl CoA thioesterase | 3 4 Dihydroxyphenylacetyl CoA + H2O -> 3,4-Dihydroxyphenylacetaldehyde + Coenzyme A | cytosol | - | paaI | -
Aldehyde dehydrogenase  3 4 dihydroxyphenylacetaldehyde  NAD | 3,4-Dihydroxyphenylacetaldehyde + H2O + Nicotinamide adenine dinucleotide -> 3-4-Dihydroxyphenylacetate + 2 H+ + Nicotinamide adenine dinucleotide - reduced | cytosol | 1.2.1.5, 1.2.1.29, 1.2.1.3 | feaB | -
Aldehyde dehydrogenase  4 hydroxyphenylacetaldehyde  NAD | 4-Hydroxyphenylacetaldehyde + H2O + Nicotinamide adenine dinucleotide -> 4-Hydroxyphenylacetate + 2 H+ + Nicotinamide adenine dinucleotide - reduced | cytosol | 1.2.1.53 | feaB | -
HPA permease | 3 Hydroxyphenylacetic acid [periplasm] + H+ [periplasm] -> 3 Hydroxyphenylacetic acid [cytosol] + H+ [cytosol] | several | - | hpaX | -
HPA monooxygenase | 3 Hydroxyphenylacetic acid + H+ + Nicotinamide adenine dinucleotide - reduced + O2 -> 3-4-Dihydroxyphenylacetate + H2O + Nicotinamide adenine dinucleotide | cytosol | 1.14.14.9, 1.14.13.3 | hpaC and hpaB | -
Phenylacetyl CoA thioesterase | 3 5 Dihydroxyphenylacetyl CoA + H2O -> 3 5 Dihydroxyphenylacetic acid + Coenzyme A | cytosol | - | paaI | -
Phenylacetyl CoA thioesterase | H2O + Phenylacetyl-CoA -> Coenzyme A + Phenylacetic acid | cytosol | 3.1.2.23, 3.1.2.-, 3.1.2.20 | paaI | -
Aldehyde dehydrogenase  4 hydroxy 3 nitrophenylacetaldehyde  NAD | 4 Hydroxy 3 Nitro Phenylacetaldehyde + H2O + Nicotinamide adenine dinucleotide -> 4 Hydroxy 3 Nitro Phenylacetic acid + 2 H+ + Nicotinamide adenine dinucleotide - reduced | cytosol | - | feaB | -
4 hydroxy 3 nitrophenylacetate amidase | 4 Hydroxy 3 Nitro Phenylacetic acid + H2O -> 4-Hydroxyphenylacetate + Ammonium | cytosol | - | ECO103_5123 | -
3 Nitrotyramine oxygen oxidoreductase deaminating  flavin containing   periplasm | 3 Nitrotyramine + H2O + O2 -> 4 Hydroxy 3 Nitro Phenylacetaldehyde + Hydrogen peroxide + Ammonium | periplasm | - | tynA | -
Phenylacetyl CoA thioesterase | H2O + 4 Hydroxyphenylacetyl CoA -> 4-Hydroxyphenylacetate + Coenzyme A | cytosol | 3.1.2.20 | paaI | -
Phenylacetyl CoA thioesterase | 2 Hydroxyphenylacetyl CoA + H2O -> 2-Hydroxyphenylacetate + Coenzyme A | cytosol | - | paaI | -
Phenylacetyl CoA thioesterase | 3 Hydroxyphenylacetyl CoA + H2O -> 3 Hydroxyphenylacetic acid + Coenzyme A | cytosol | 3.1.2.23, 3.1.2.20 | paaI | -
Phenylacetyl CoA oxygenase/reductase | Hydrogen + O2 + Phenylacetyl-CoA -> 2 3 Dihydroxy 2 3 dihydrophenylacetyl CoA | cytosol | - | (paaA and paaB and paaC and paaD and paaE) or (paaA and paaB and paaC and paaD) | -
Phenylacetic acid transport via outer membrane porin | Phenylacetic acid [extracellular space] <-> Phenylacetic acid [periplasm] | several | - | phoE or ompF or ompN or ompC | -

Genes: hpcE, paaI, feaB, hpaX, tynA, ECO103_5123, paaA, paaB, paaC, paaD, paaE, phoE, ompF, ompN, ompC, hpaC, hpaB